# Nabitan hydrochloride (USAN)
KEGG drug D05100

[Properties]
  Formula: C35H52N2O3. HCl
  Exact mass: 584.3745
  Mol weight: 585.26

[Efficacy]
  Analgesic

[Cross-references]
  CAS: 49637-08-3
  PubChem: 47206825
  LigandBox: D05100
  NIKKAJI: J244.971D
